# Lhfpl4
Organism: Mus musculus
Protein name: LHFPL tetraspan subfamily member 4 protein

Ligands in cell-cell communication lists:
- Nlgn2 (Neuroligin-2): listed by ConnectomeDB2025; PMID 29742426